The Golgi Apparatus Golgin (Golgin) Family (TC 9.B.392)

Transporter Classification Database family. Class 9: Incompletely Characterized Transport Systems; subclass 9.B: Putative transport proteins. 17 transport systems.

9.B.392.1.1  Golgin of 731 aas and 1 C-terminal TMS.
Example: Golgin of Homo sapiens
Substrates: protein
Protein: GOLGA5 (Q8TBA6) - Golgin subfamily A member 5 - Homo sapiens (Human) - 1 TMS - Golgi apparatus membrane / Single-pass type IV membrane protein

9.B.392.1.2  Golgin-84 of 516 aas and one C-terminal TMS
Example: Golgin-84 of Drosophila melanogaster (fruit fly)
Protein: NP_651250.2 - Golgin-84 - Drosophila melanogaster - 1 TMS

9.B.392.1.3  Uncharacterized protein of 554 aas and one C-terminal TMS.
Example: UP of Acanthamoeba castellanii
Protein: XP_004335902.1 - hypothetical protein ACA1_364050 - Acanthamoeba castellanii str. Neff - 1 TMS

9.B.392.1.4  Uncharacterized protein of 757 aas and one C-terminal TMS.
Example: UP of Thecamonas trahens
Protein: XP_013758121.1 - hypothetical protein AMSG_05059 - Thecamonas trahens ATCC 50062 - 1 TMS

9.B.392.1.5  Uncharacterized protein of 542 aas and 1 C-terminal TMS
Example: UP of Saprolegnia parasitica
Protein: XP_012195262.1 - hypothetical protein SPRG_19066 - Saprolegnia parasitica CBS 223.65 - 1 TMS

9.B.392.2.1  Golgin-84 of 853 aas and one C-terminal TMS.
Example: Golgin-84 of Porphyridium purpureum
Protein: KAA8496688.1 - Golgin-84 - Porphyridium purpureum - 1 TMS

9.B.392.2.2  Golgin of 707 aas and one C-terminal TMS. It is a golgi matrix protein, playing a role in tethering of vesicles to Golgi membranes and in maintaining the overall structure of the Golgi apparatus.
Example: Golgin of Arabidopsis thaliana (Mouse-ear cress)
Protein: GC1 (Q8S8N9) - Golgin candidate 1 - Arabidopsis thaliana (Mouse-ear cress) - 1 TMS - Golgi apparatus membrane / Single-pass type II membrane protein

9.B.392.2.3  Uncharacterized protein of 603 aas
Example: UP of Exophiala dermatitidis
Protein: XP_009160393.1 - hypothetical protein HMPREF1120_07908 - Exophiala dermatitidis NIH/UT8656

9.B.392.3.1  CASP C terminal putative protein of 687 aas and one C-terminal TMS.
Example: Putative protein of Oryza sativa
Protein: AAX95655.1 - CASP C terminal, putative - Oryza sativa Japonica Group - 1 TMS

9.B.392.3.2  Coy1p of 679 aas and one C-terminal TMS.
Example: Coy1p of Saccharomyces cerevisiae
Protein: AJS33911.1 - Coy1p - Saccharomyces cerevisiae YJM456 - 1 TMS

9.B.392.3.3  Putative golgi membrane protein of 765 aas and 2 C-terminal TMSs.
Example: Membrane protein of Eutypa lata
Protein: EMR72478.1 - putative golgi membrane protein - Eutypa lata UCREL1 - 3 TMS

9.B.392.4.1  Uncharacterized protein of 542 aas and one C-terminal TMS.
Example: UP of Ostreococcus tauri
Protein: XP_003080139.1 - unnamed product - Ostreococcus tauri - 1 TMS

9.B.392.4.2  Uncharacterized protein of 878 aas with one C-terminal TMS.
Example: UP of Micromonas pusilla
Protein: XP_003062523.1 - predicted protein - Micromonas pusilla CCMP1545 - 1 TMS

9.B.392.4.3  Uncharacterized protein of 1104 aas and one C-terminal TMS
Example: UP of Trebouxia sp. A1-2
Protein: KAA6419413.1 - hypothetical protein FRX49_10671 - Trebouxia sp. A1-2 - 1 TMS

9.B.392.4.4  E3 ubiquitin-protein ligase (HUB2 of 844 aas) monoubiquitinates H2B to form H2BK143ub1 which gives a specific tag for epigenetic transcriptional activation and is a prerequisite for H3 Lys-4 methylation (H3K4me). It thereby plays a central role in histone code and gene regulation (Cao et al. 2015, Du et al. 2016). Overexpression of this C3HC4-type E3-ubiquitin ligase contributes to salinity tolerance by modulating Na+ homeostasis in rice (Kim et al. 2023).
Example: E3 ubiquitinase of Oryza sativa subsp. japonica (Rice)
Substrates: protein
Protein: HUB2 (Q336R3) - E3 ubiquitin-protein ligase BRE1-like 2 - Oryza sativa subsp. japonica (Rice) - Nucleus

9.B.392.4.5  Vimentin (VIM) poptosis-inducing factor of 466 aas and 1 TMS near the N-terminus. It interacts with African swine fever virus pE301R as does another protein, AIFM1 (UP acc # O95831) of 613 aas with one N-terminal TMS (Shi et al. 2024).
Example: Vimentin of Homo sapiens
Protein: VIM (P08670) - Vimentin - Homo sapiens (Human) - Cytoplasm

9.B.392.4.6  Pre-lamin-A/C of 664 aas and 1 TMS. Lamins are intermediate filament proteins that assemble into a filamentous meshwork, and which constitute the major components of the nuclear lamina, a fibrous layer on the nucleoplasmic side of the inner nuclear membrane (Kovacs et al. 2023).
Example: Pre-lamin-A/C of Homo sapiens
Protein: LMNA (P02545) - Prelamin-A/C - Homo sapiens (Human) - Nucleus speckle